Nrf2 signaling pathway and bone formation
Nrf2 Activation as a Therapeutic Target for Flavonoids in Aging-Related Osteoporosis. Samia S. Messeha, et al. Nutrients. 2025 Jan;17(2). PMC11767473, F3

Nrf2 signaling pathway and bone formation. The coexistence of Keap1 and Nrf2 inhibits the expression of Nrf2. Physiological changes in elderly and postmenopausal women trigger OS, which leads to Keap1 inhibition and segregation of Nrf2 into the nucleus to trigger different antioxidant-mediated genes. The figure also shows the positive and negative role of antioxidant protein and GSH synthetase osteoblast or osteoclast differentiation. Keap1; Kelch Like ECH Associated Protein 1, Nrf2; Nuclear Factor Erythroid 2-Related Factor 2, GSH; Glutathione peroxidase, sMaf; Small Maf, ARE; antioxidant response element, RANKL; receptor activator of nuclear factor kappa-B ligand, OPG; OPG; Osteoprotegerin

Possible Homo sapiens genes, matched automatically to the figure's text: KEAP1, GABPA, NFE2L2, TNFSF11, BTF3P11, TNFRSF11B
